MNXR135487: oligogalacturonide lyase

Reaction: beta-D-galacturonate (MNXM1106181) + 4-deoxy-L-threo-hex-4-enopyranuronate (MNXM729034) = H2O (WATER)
Not balanced or not checked.
EC numbers: 4.2.2.6 (oligogalacturonide lyase)

The same reaction in each source database:
- ModelSEED rxn07088: H2O = D-Galacturonate + 5-Dehydro-4-deoxy-D-glucuronate
